TRS33 (SGD:S000005641)
GO-CAM causal activity model. Organism: Saccharomyces cerevisiae S288C.

Annotated activities:
- TRS33 acts in positive regulation of macroautophagy [genetic interaction: PMID 27672095]
- TRS33 acts in endoplasmic reticulum to Golgi vesicle-mediated transport [genetic interaction: PMID 9564032]
- TRS33 acts in protein-containing complex assembly (output TRAPPII protein complex) [genetic interaction: PMID 19843283]
- TRS33 acts in protein localization to phagophore assembly site (input YPT1) [genetic interaction: PMID 27672095]
- TRS33 acts in protein-containing complex localization (occurs in phagophore assembly site; input TRAPP complex) [genetic interaction: PMID 27672095]
- TRS33 has no recorded molecular function [no data found: GO_REF:0000015]
Other statements:
- TRS33 (located in cis-Golgi network) [direct assay: PMID 19843283]
- TRS33 (located in cytosol) [high throughput direct assay: PMID 26928762]
- TRS33 (located in phagophore assembly site) [direct assay: PMID 27672095]
- TRS33 (located in trans-Golgi network) [direct assay: PMID 19843283]
- TRS33 (part of TRAPPI protein complex) [direct assay: PMID 11239471]
- TRS33 (part of TRAPPII protein complex) [direct assay: PMID 11239471]
- TRS33 (part of TRAPPIII protein complex) [direct assay: PMID 20375281]